BNP/NPR-A/PKG-I/BKCa channel signaling in small primary afferent neurons during nociceptive processing ()
A Novel Signaling Pathway That Modulates Inflammatory Pain. Wiebke Kallenborn-Gerhardt, et al. J Neurosci. 2011 Jan 19;31(3):798-800. PMC6632918, Figure 1

BNP/NPR-A/PKG-I/BKCa channel signaling in small primary afferent neurons during nociceptive processing (). NPR-A activation by BNP increases intracellular cGMP levels, leading to the activation of PKG-I and subsequent phosphorylation of BKCa channels. Activation of this signaling pathway is restricted to peptidergic DRG neurons. It results in reduced transmission of noxious heat stimuli in the presence of extracellular glutamate that increases intracellular Ca2+. How BNP is released from primary afferent neurons remains to be elucidated.

Possible Homo sapiens genes, matched automatically to the figure's text: GRIN2A, GRIN2C, NPR1, GRIN1, GRIN2B, GRIN2D, GRIN3B, GRIN3A
